Pla2g6 (phospholipase A2 group VI)
Rattus norvegicus, PhosphoSitePlus regulatory sites

Protein type: EC 3.1.1.4; Lipid Metabolism - alpha-linolenic acid; Lipid Metabolism - arachidonic acid; Lipid Metabolism - ether lipid; Lipid Metabolism - glycerophospholipid; Lipid Metabolism - linoleic acid; Phospholipase
UniProt: P97570

Modified sites with a known effect (1):
- Y672 phosphorylation: AMTEIHEyNQDMIRK | function: molecular association, regulation | protein binding: Calnexin (induced) | note: enzymatic activity of PLA2G6 increases upon incubation with calnexin | PMID 20732873
